AIM2: pathway-derived functional interactions
Reactome functional interaction network. Organism: Homo sapiens.

AIM2 is acted on by [expression control] NFKB1, STAT1, STAT3.